# C1b-C1c:*-O1a:C1b+N1c-C1b+N1c
KEGG reaction class RC02531 (atom-type changes at the reaction centre, the different atoms and the matched atoms)

Substrate-product pairs
4-(N-Nitrosomethylamino)-1-(3-pyridyl)-1-butanone / 4-Hydroxy-4-(methylnitrosoamino)-1-(3-pyridinyl)-1-butanone
4-(Methylnitrosamino)-1-(3-pyridyl)-1-butanol / 1-(Methylnitrosoamino)-4-(3-pyridinyl)-1,4-butanediol

Reactions
4-(N-Nitrosomethylamino)-1-(3-pyridyl)-1-butanone + Oxygen + NADPH + H+ <=> 4-Hydroxy-4-(methylnitrosoamino)-1-(3-pyridinyl)-1-butanone + H2O + NADP+ (R09423)
4-(Methylnitrosamino)-1-(3-pyridyl)-1-butanol + Oxygen + NADPH + H+ <=> 1-(Methylnitrosoamino)-4-(3-pyridinyl)-1,4-butanediol + H2O + NADP+ (R09424)

Pathways
Metabolism of xenobiotics by cytochrome P450 (rn00980)

Orthologs
cytochrome P450 family 1 subfamily A1 [EC:1.14.14.1] (K07408)
cytochrome P450 family 2 subfamily A6 [EC:1.14.14.-] (K17683)
cytochrome P450 family 2 subfamily A13 [EC:1.14.14.1] (K17685)
cytochrome P450 family 3 subfamily A4 [EC:1.14.13.32 1.14.14.55 1.14.14.56 1.14.14.57 1.14.14.73 1.14.14.-] (K17689)
